a cis-delta13-3-oxo-C32:1-[acp] (cpd28446) in ModelSEED biochemistry

formula C46H84N3O10PR2S, charge 0; SMILES *[NH2+][C@@H](COP(=O)([O-])OCC(C)(C)[C@@H](O)C(=O)NCCC(=O)NCCSC(=O)CC(=O)CCCCCCCCC/C=C\CCCCCCCCCCCCCCCCCC)C(*)=O

Synonyms: cis-delta13-3-oxo-lacceroyl-ACPs

MetaCyc cis-delta13-3-oxo-lacceroyl-ACPs

Formed in:
- Malonyl-acyl-carrierprotein- + a cis-delta11-C30:1-[acp] <=> CO2 + Holo-ACP-Synthases + a cis-delta13-3-oxo-C32:1-[acp] (rxn26593, EC 2.3.1.41)
- Malonyl-acyl-carrierprotein- + a cis-delta11-C30:1-[acp] <=> CO2 + ACP + a cis-delta13-3-oxo-C32:1-[acp] (rxn42615)
Consumed in:
- NADPH + H+ + a cis-delta13-3-oxo-C32:1-[acp] <=> NADP + a cis-delta13-3-hydroxyC32:1-[acp] (rxn26600, EC 1.1.1.100)